Reactions recorded in HMDB (Homo sapiens)

5,13,14-trihydroxy-7,12-dimethyl-6-(3-methylbut-2-en-1-yl)-10-oxo-2,9-dioxatricyclo[9.4.0.0³,⁸]pentadeca-1(15),3(8),4,6,11,13-hexaene-15-carbaldehyde = 6-{[15-formyl-13,14-dihydroxy-7,12-dimethyl-6-(3-methylbut-2-en-1-yl)-10-oxo-2,9-dioxatricyclo[9.4.0.0³,⁸]pentadeca-1(15),3(8),4,6,11,13-hexaen-5-yl]oxy}-3,4,5-trihydroxyoxane-2-carboxylic acid
5,13,14-trihydroxy-7,12-dimethyl-6-(3-methylbut-2-en-1-yl)-10-oxo-2,9-dioxatricyclo[9.4.0.0³,⁸]pentadeca-1(15),3(8),4,6,11,13-hexaene-15-carbaldehyde = 6-{[15-formyl-5,13-dihydroxy-7,12-dimethyl-6-(3-methylbut-2-en-1-yl)-10-oxo-2,9-dioxatricyclo[9.4.0.0³,⁸]pentadeca-1(15),3(8),4,6,11,13-hexaen-14-yl]oxy}-3,4,5-trihydroxyoxane-2-carboxylic acid
5,14-dihydroxy-12-(hydroxymethyl)-7-methyl-6-(3-methylbut-2-en-1-yl)-10-oxo-2,9-dioxatricyclo[9.4.0.0³,⁸]pentadeca-1(11),3(8),4,6,12,14-hexaene-15-carbaldehyde = 6-{[15-formyl-14-hydroxy-12-(hydroxymethyl)-7-methyl-6-(3-methylbut-2-en-1-yl)-10-oxo-2,9-dioxatricyclo[9.4.0.0³,⁸]pentadeca-1(11),3(8),4,6,12,14-hexaen-5-yl]oxy}-3,4,5-trihydroxyoxane-2-carboxylic acid
5,14-dihydroxy-12-(hydroxymethyl)-7-methyl-6-(3-methylbut-2-en-1-yl)-10-oxo-2,9-dioxatricyclo[9.4.0.0³,⁸]pentadeca-1(11),3(8),4,6,12,14-hexaene-15-carbaldehyde = 6-{[15-formyl-5-hydroxy-12-(hydroxymethyl)-7-methyl-6-(3-methylbut-2-en-1-yl)-10-oxo-2,9-dioxatricyclo[9.4.0.0³,⁸]pentadeca-1(11),3(8),4,6,12,14-hexaen-14-yl]oxy}-3,4,5-trihydroxyoxane-2-carboxylic acid
5,14-dihydroxy-12-(hydroxymethyl)-7-methyl-6-(3-methylbut-2-en-1-yl)-10-oxo-2,9-dioxatricyclo[9.4.0.0³,⁸]pentadeca-1(11),3(8),4,6,12,14-hexaene-15-carbaldehyde = {[15-formyl-5,14-dihydroxy-7-methyl-6-(3-methylbut-2-en-1-yl)-10-oxo-2,9-dioxatricyclo[9.4.0.0³,⁸]pentadeca-1(11),3(8),4,6,12,14-hexaen-12-yl]methoxy}sulfonic acid
5,14-dihydroxy-7-(hydroxymethyl)-12-methyl-6-(3-methylbut-2-en-1-yl)-10-oxo-2,9-dioxatricyclo[9.4.0.0³,⁸]pentadeca-1(11),3(8),4,6,12,14-hexaene-15-carbaldehyde = 6-{[15-formyl-14-hydroxy-7-(hydroxymethyl)-12-methyl-6-(3-methylbut-2-en-1-yl)-10-oxo-2,9-dioxatricyclo[9.4.0.0³,⁸]pentadeca-1(11),3(8),4,6,12,14-hexaen-5-yl]oxy}-3,4,5-trihydroxyoxane-2-carboxylic acid
5,14-dihydroxy-7-(hydroxymethyl)-12-methyl-6-(3-methylbut-2-en-1-yl)-10-oxo-2,9-dioxatricyclo[9.4.0.0³,⁸]pentadeca-1(11),3(8),4,6,12,14-hexaene-15-carbaldehyde = 6-{[15-formyl-5-hydroxy-7-(hydroxymethyl)-12-methyl-6-(3-methylbut-2-en-1-yl)-10-oxo-2,9-dioxatricyclo[9.4.0.0³,⁸]pentadeca-1(11),3(8),4,6,12,14-hexaen-14-yl]oxy}-3,4,5-trihydroxyoxane-2-carboxylic acid
5,14-dihydroxy-7-(hydroxymethyl)-12-methyl-6-(3-methylbut-2-en-1-yl)-10-oxo-2,9-dioxatricyclo[9.4.0.0³,⁸]pentadeca-1(11),3(8),4,6,12,14-hexaene-15-carbaldehyde = {[15-formyl-5,14-dihydroxy-12-methyl-6-(3-methylbut-2-en-1-yl)-10-oxo-2,9-dioxatricyclo[9.4.0.0³,⁸]pentadeca-1(11),3(8),4,6,12,14-hexaen-7-yl]methoxy}sulfonic acid
6-[(3,3-dimethyloxiran-2-yl)methyl]-5,14-dihydroxy-7,12-dimethyl-10-oxo-2,9-dioxatricyclo[9.4.0.0³,⁸]pentadeca-1(11),3(8),4,6,12,14-hexaene-15-carbaldehyde = 6-({6-[(3,3-dimethyloxiran-2-yl)methyl]-15-formyl-14-hydroxy-7,12-dimethyl-10-oxo-2,9-dioxatricyclo[9.4.0.0³,⁸]pentadeca-1(11),3(8),4,6,12,14-hexaen-5-yl}oxy)-3,4,5-trihydroxyoxane-2-carboxylic acid
6-[(3,3-dimethyloxiran-2-yl)methyl]-5,14-dihydroxy-7,12-dimethyl-10-oxo-2,9-dioxatricyclo[9.4.0.0³,⁸]pentadeca-1(11),3(8),4,6,12,14-hexaene-15-carbaldehyde = 6-({6-[(3,3-dimethyloxiran-2-yl)methyl]-15-formyl-5-hydroxy-7,12-dimethyl-10-oxo-2,9-dioxatricyclo[9.4.0.0³,⁸]pentadeca-1(11),3(8),4,6,12,14-hexaen-14-yl}oxy)-3,4,5-trihydroxyoxane-2-carboxylic acid
5,14-dihydroxy-6-[(2E)-4-hydroxy-3-methylbut-2-en-1-yl]-7,12-dimethyl-10-oxo-2,9-dioxatricyclo[9.4.0.0³,⁸]pentadeca-1(11),3(8),4,6,12,14-hexaene-15-carbaldehyde = 6-({15-formyl-14-hydroxy-6-[(2E)-4-hydroxy-3-methylbut-2-en-1-yl]-7,12-dimethyl-10-oxo-2,9-dioxatricyclo[9.4.0.0³,⁸]pentadeca-1(11),3(8),4,6,12,14-hexaen-5-yl}oxy)-3,4,5-trihydroxyoxane-2-carboxylic acid
5,14-dihydroxy-6-[(2E)-4-hydroxy-3-methylbut-2-en-1-yl]-7,12-dimethyl-10-oxo-2,9-dioxatricyclo[9.4.0.0³,⁸]pentadeca-1(11),3(8),4,6,12,14-hexaene-15-carbaldehyde = 6-({15-formyl-5-hydroxy-6-[(2E)-4-hydroxy-3-methylbut-2-en-1-yl]-7,12-dimethyl-10-oxo-2,9-dioxatricyclo[9.4.0.0³,⁸]pentadeca-1(11),3(8),4,6,12,14-hexaen-14-yl}oxy)-3,4,5-trihydroxyoxane-2-carboxylic acid
5,14-dihydroxy-6-[(2E)-4-hydroxy-3-methylbut-2-en-1-yl]-7,12-dimethyl-10-oxo-2,9-dioxatricyclo[9.4.0.0³,⁸]pentadeca-1(11),3(8),4,6,12,14-hexaene-15-carbaldehyde = {[(2E)-4-{15-formyl-5,14-dihydroxy-7,12-dimethyl-10-oxo-2,9-dioxatricyclo[9.4.0.0³,⁸]pentadeca-1(11),3(8),4,6,12,14-hexaen-6-yl}-2-methylbut-2-en-1-yl]oxy}sulfonic acid
5,14-dihydroxy-6-(4-hydroxy-3-methylbut-2-en-1-yl)-7,12-dimethyl-10-oxo-2,9-dioxatricyclo[9.4.0.0³,⁸]pentadeca-1(11),3(8),4,6,12,14-hexaene-15-carbaldehyde = 6-{[15-formyl-14-hydroxy-6-(4-hydroxy-3-methylbut-2-en-1-yl)-7,12-dimethyl-10-oxo-2,9-dioxatricyclo[9.4.0.0³,⁸]pentadeca-1(11),3(8),4,6,12,14-hexaen-5-yl]oxy}-3,4,5-trihydroxyoxane-2-carboxylic acid
5,14-dihydroxy-6-(4-hydroxy-3-methylbut-2-en-1-yl)-7,12-dimethyl-10-oxo-2,9-dioxatricyclo[9.4.0.0³,⁸]pentadeca-1(11),3(8),4,6,12,14-hexaene-15-carbaldehyde = 6-{[15-formyl-5-hydroxy-6-(4-hydroxy-3-methylbut-2-en-1-yl)-7,12-dimethyl-10-oxo-2,9-dioxatricyclo[9.4.0.0³,⁸]pentadeca-1(11),3(8),4,6,12,14-hexaen-14-yl]oxy}-3,4,5-trihydroxyoxane-2-carboxylic acid
5,14-dihydroxy-6-(4-hydroxy-3-methylbut-2-en-1-yl)-7,12-dimethyl-10-oxo-2,9-dioxatricyclo[9.4.0.0³,⁸]pentadeca-1(11),3(8),4,6,12,14-hexaene-15-carbaldehyde = [(4-{15-formyl-5,14-dihydroxy-7,12-dimethyl-10-oxo-2,9-dioxatricyclo[9.4.0.0³,⁸]pentadeca-1(11),3(8),4,6,12,14-hexaen-6-yl}-2-methylbut-2-en-1-yl)oxy]sulfonic acid
5,14-dihydroxy-7,12-dimethyl-6-(3-methylbut-2-en-1-yl)-2,9-dioxatricyclo[9.4.0.0³,⁸]pentadeca-1(11),3(8),4,6,12,14-hexaen-10-one = 3,4,5-trihydroxy-6-{[14-hydroxy-7,12-dimethyl-6-(3-methylbut-2-en-1-yl)-10-oxo-2,9-dioxatricyclo[9.4.0.0³,⁸]pentadeca-1(11),3(8),4,6,12,14-hexaen-5-yl]oxy}oxane-2-carboxylic acid
5,14-dihydroxy-7,12-dimethyl-6-(3-methylbut-2-en-1-yl)-2,9-dioxatricyclo[9.4.0.0³,⁸]pentadeca-1(11),3(8),4,6,12,14-hexaen-10-one = 3,4,5-trihydroxy-6-{[5-hydroxy-7,12-dimethyl-6-(3-methylbut-2-en-1-yl)-10-oxo-2,9-dioxatricyclo[9.4.0.0³,⁸]pentadeca-1(11),3(8),4,6,12,14-hexaen-14-yl]oxy}oxane-2-carboxylic acid
5,13,14-trihydroxy-7,12-dimethyl-6-(3-methylbut-2-en-1-yl)-10-oxo-2,9-dioxatricyclo[9.4.0.0³,⁸]pentadeca-1(11),3(8),4,6,12,14-hexaene-15-carboxylic acid = 2-({hydroxy[5,13,14-trihydroxy-7,12-dimethyl-6-(3-methylbut-2-en-1-yl)-10-oxo-2,9-dioxatricyclo[9.4.0.0³,⁸]pentadeca-1(11),3(8),4,6,12,14-hexaen-15-yl]methylidene}amino)acetic acid
5,13,14-trihydroxy-7,12-dimethyl-6-(3-methylbut-2-en-1-yl)-10-oxo-2,9-dioxatricyclo[9.4.0.0³,⁸]pentadeca-1(11),3(8),4,6,12,14-hexaene-15-carboxylic acid = 13-[(6-carboxy-3,4,5-trihydroxyoxan-2-yl)oxy]-5,14-dihydroxy-7,12-dimethyl-6-(3-methylbut-2-en-1-yl)-10-oxo-2,9-dioxatricyclo[9.4.0.0³,⁸]pentadeca-1(11),3(8),4,6,12,14-hexaene-15-carboxylic acid
5,13,14-trihydroxy-7,12-dimethyl-6-(3-methylbut-2-en-1-yl)-10-oxo-2,9-dioxatricyclo[9.4.0.0³,⁸]pentadeca-1(11),3(8),4,6,12,14-hexaene-15-carboxylic acid = 5-[(6-carboxy-3,4,5-trihydroxyoxan-2-yl)oxy]-13,14-dihydroxy-7,12-dimethyl-6-(3-methylbut-2-en-1-yl)-10-oxo-2,9-dioxatricyclo[9.4.0.0³,⁸]pentadeca-1(11),3(8),4,6,12,14-hexaene-15-carboxylic acid
5,13,14-trihydroxy-7,12-dimethyl-6-(3-methylbut-2-en-1-yl)-10-oxo-2,9-dioxatricyclo[9.4.0.0³,⁸]pentadeca-1(11),3(8),4,6,12,14-hexaene-15-carboxylic acid = 14-[(6-carboxy-3,4,5-trihydroxyoxan-2-yl)oxy]-5,13-dihydroxy-7,12-dimethyl-6-(3-methylbut-2-en-1-yl)-10-oxo-2,9-dioxatricyclo[9.4.0.0³,⁸]pentadeca-1(15),3(8),4,6,11,13-hexaene-15-carboxylic acid
5,13,14-trihydroxy-7,12-dimethyl-6-(3-methylbut-2-en-1-yl)-10-oxo-2,9-dioxatricyclo[9.4.0.0³,⁸]pentadeca-1(11),3(8),4,6,12,14-hexaene-15-carboxylic acid = 3,4,5-trihydroxy-6-[5,13,14-trihydroxy-7,12-dimethyl-6-(3-methylbut-2-en-1-yl)-10-oxo-2,9-dioxatricyclo[9.4.0.0³,⁸]pentadeca-1(11),3(8),4,6,12,14-hexaene-15-carbonyloxy]oxane-2-carboxylic acid
5,13,14-trihydroxy-7,12-dimethyl-6-(3-methylbut-2-en-1-yl)-2,9-dioxatricyclo[9.4.0.0³,⁸]pentadeca-1(15),3(8),4,6,11,13-hexaen-10-one = 6-{[5,14-dihydroxy-7,12-dimethyl-6-(3-methylbut-2-en-1-yl)-10-oxo-2,9-dioxatricyclo[9.4.0.0³,⁸]pentadeca-1(15),3(8),4,6,11,13-hexaen-13-yl]oxy}-3,4,5-trihydroxyoxane-2-carboxylic acid
5,13,14-trihydroxy-7,12-dimethyl-6-(3-methylbut-2-en-1-yl)-2,9-dioxatricyclo[9.4.0.0³,⁸]pentadeca-1(15),3(8),4,6,11,13-hexaen-10-one = 6-{[13,14-dihydroxy-7,12-dimethyl-6-(3-methylbut-2-en-1-yl)-10-oxo-2,9-dioxatricyclo[9.4.0.0³,⁸]pentadeca-1(15),3(8),4,6,11,13-hexaen-5-yl]oxy}-3,4,5-trihydroxyoxane-2-carboxylic acid
5,13,14-trihydroxy-7,12-dimethyl-6-(3-methylbut-2-en-1-yl)-2,9-dioxatricyclo[9.4.0.0³,⁸]pentadeca-1(15),3(8),4,6,11,13-hexaen-10-one = 6-{[5,13-dihydroxy-7,12-dimethyl-6-(3-methylbut-2-en-1-yl)-10-oxo-2,9-dioxatricyclo[9.4.0.0³,⁸]pentadeca-1(15),3(8),4,6,11,13-hexaen-14-yl]oxy}-3,4,5-trihydroxyoxane-2-carboxylic acid
5,14-dihydroxy-12-(hydroxymethyl)-7-methyl-6-(3-methylbut-2-en-1-yl)-10-oxo-2,9-dioxatricyclo[9.4.0.0³,⁸]pentadeca-1(11),3(8),4,6,12,14-hexaene-15-carboxylic acid = 2-({[5,14-dihydroxy-12-(hydroxymethyl)-7-methyl-6-(3-methylbut-2-en-1-yl)-10-oxo-2,9-dioxatricyclo[9.4.0.0³,⁸]pentadeca-1(11),3(8),4,6,12,14-hexaen-15-yl](hydroxy)methylidene}amino)acetic acid
5,14-dihydroxy-12-(hydroxymethyl)-7-methyl-6-(3-methylbut-2-en-1-yl)-10-oxo-2,9-dioxatricyclo[9.4.0.0³,⁸]pentadeca-1(11),3(8),4,6,12,14-hexaene-15-carboxylic acid = 5-[(6-carboxy-3,4,5-trihydroxyoxan-2-yl)oxy]-14-hydroxy-12-(hydroxymethyl)-7-methyl-6-(3-methylbut-2-en-1-yl)-10-oxo-2,9-dioxatricyclo[9.4.0.0³,⁸]pentadeca-1(11),3(8),4,6,12,14-hexaene-15-carboxylic acid
5,14-dihydroxy-12-(hydroxymethyl)-7-methyl-6-(3-methylbut-2-en-1-yl)-10-oxo-2,9-dioxatricyclo[9.4.0.0³,⁸]pentadeca-1(11),3(8),4,6,12,14-hexaene-15-carboxylic acid = 14-[(6-carboxy-3,4,5-trihydroxyoxan-2-yl)oxy]-5-hydroxy-12-(hydroxymethyl)-7-methyl-6-(3-methylbut-2-en-1-yl)-10-oxo-2,9-dioxatricyclo[9.4.0.0³,⁸]pentadeca-1(11),3(8),4,6,12,14-hexaene-15-carboxylic acid
5,14-dihydroxy-12-(hydroxymethyl)-7-methyl-6-(3-methylbut-2-en-1-yl)-10-oxo-2,9-dioxatricyclo[9.4.0.0³,⁸]pentadeca-1(11),3(8),4,6,12,14-hexaene-15-carboxylic acid = 6-[5,14-dihydroxy-12-(hydroxymethyl)-7-methyl-6-(3-methylbut-2-en-1-yl)-10-oxo-2,9-dioxatricyclo[9.4.0.0³,⁸]pentadeca-1(11),3(8),4,6,12,14-hexaene-15-carbonyloxy]-3,4,5-trihydroxyoxane-2-carboxylic acid
5,14-dihydroxy-12-(hydroxymethyl)-7-methyl-6-(3-methylbut-2-en-1-yl)-10-oxo-2,9-dioxatricyclo[9.4.0.0³,⁸]pentadeca-1(11),3(8),4,6,12,14-hexaene-15-carboxylic acid = 5,14-dihydroxy-7-methyl-6-(3-methylbut-2-en-1-yl)-10-oxo-12-[(sulfooxy)methyl]-2,9-dioxatricyclo[9.4.0.0³,⁸]pentadeca-1(11),3(8),4,6,12,14-hexaene-15-carboxylic acid
5,14-dihydroxy-12-(hydroxymethyl)-7-methyl-6-(3-methylbut-2-en-1-yl)-2,9-dioxatricyclo[9.4.0.0³,⁸]pentadeca-1(11),3(8),4,6,12,14-hexaen-10-one = 3,4,5-trihydroxy-6-{[14-hydroxy-12-(hydroxymethyl)-7-methyl-6-(3-methylbut-2-en-1-yl)-10-oxo-2,9-dioxatricyclo[9.4.0.0³,⁸]pentadeca-1(11),3(8),4,6,12,14-hexaen-5-yl]oxy}oxane-2-carboxylic acid
5,14-dihydroxy-12-(hydroxymethyl)-7-methyl-6-(3-methylbut-2-en-1-yl)-2,9-dioxatricyclo[9.4.0.0³,⁸]pentadeca-1(11),3(8),4,6,12,14-hexaen-10-one = 3,4,5-trihydroxy-6-{[5-hydroxy-12-(hydroxymethyl)-7-methyl-6-(3-methylbut-2-en-1-yl)-10-oxo-2,9-dioxatricyclo[9.4.0.0³,⁸]pentadeca-1(11),3(8),4,6,12,14-hexaen-14-yl]oxy}oxane-2-carboxylic acid
5,14-dihydroxy-12-(hydroxymethyl)-7-methyl-6-(3-methylbut-2-en-1-yl)-2,9-dioxatricyclo[9.4.0.0³,⁸]pentadeca-1(11),3(8),4,6,12,14-hexaen-10-one = {[5,14-dihydroxy-7-methyl-6-(3-methylbut-2-en-1-yl)-10-oxo-2,9-dioxatricyclo[9.4.0.0³,⁸]pentadeca-1(11),3(8),4,6,12,14-hexaen-12-yl]methoxy}sulfonic acid
5,14-dihydroxy-7-(hydroxymethyl)-12-methyl-6-(3-methylbut-2-en-1-yl)-10-oxo-2,9-dioxatricyclo[9.4.0.0³,⁸]pentadeca-1(11),3(8),4,6,12,14-hexaene-15-carboxylic acid = 2-({[5,14-dihydroxy-7-(hydroxymethyl)-12-methyl-6-(3-methylbut-2-en-1-yl)-10-oxo-2,9-dioxatricyclo[9.4.0.0³,⁸]pentadeca-1(11),3(8),4,6,12,14-hexaen-15-yl](hydroxy)methylidene}amino)acetic acid
5,14-dihydroxy-7-(hydroxymethyl)-12-methyl-6-(3-methylbut-2-en-1-yl)-10-oxo-2,9-dioxatricyclo[9.4.0.0³,⁸]pentadeca-1(11),3(8),4,6,12,14-hexaene-15-carboxylic acid = 5-[(6-carboxy-3,4,5-trihydroxyoxan-2-yl)oxy]-14-hydroxy-7-(hydroxymethyl)-12-methyl-6-(3-methylbut-2-en-1-yl)-10-oxo-2,9-dioxatricyclo[9.4.0.0³,⁸]pentadeca-1(11),3(8),4,6,12,14-hexaene-15-carboxylic acid
5,14-dihydroxy-7-(hydroxymethyl)-12-methyl-6-(3-methylbut-2-en-1-yl)-10-oxo-2,9-dioxatricyclo[9.4.0.0³,⁸]pentadeca-1(11),3(8),4,6,12,14-hexaene-15-carboxylic acid = 14-[(6-carboxy-3,4,5-trihydroxyoxan-2-yl)oxy]-5-hydroxy-7-(hydroxymethyl)-12-methyl-6-(3-methylbut-2-en-1-yl)-10-oxo-2,9-dioxatricyclo[9.4.0.0³,⁸]pentadeca-1(11),3(8),4,6,12,14-hexaene-15-carboxylic acid
5,14-dihydroxy-7-(hydroxymethyl)-12-methyl-6-(3-methylbut-2-en-1-yl)-10-oxo-2,9-dioxatricyclo[9.4.0.0³,⁸]pentadeca-1(11),3(8),4,6,12,14-hexaene-15-carboxylic acid = 6-[5,14-dihydroxy-7-(hydroxymethyl)-12-methyl-6-(3-methylbut-2-en-1-yl)-10-oxo-2,9-dioxatricyclo[9.4.0.0³,⁸]pentadeca-1(11),3(8),4,6,12,14-hexaene-15-carbonyloxy]-3,4,5-trihydroxyoxane-2-carboxylic acid
5,14-dihydroxy-7-(hydroxymethyl)-12-methyl-6-(3-methylbut-2-en-1-yl)-10-oxo-2,9-dioxatricyclo[9.4.0.0³,⁸]pentadeca-1(11),3(8),4,6,12,14-hexaene-15-carboxylic acid = 5,14-dihydroxy-12-methyl-6-(3-methylbut-2-en-1-yl)-10-oxo-7-[(sulfooxy)methyl]-2,9-dioxatricyclo[9.4.0.0³,⁸]pentadeca-1(11),3(8),4,6,12,14-hexaene-15-carboxylic acid
5,14-dihydroxy-7-(hydroxymethyl)-12-methyl-6-(3-methylbut-2-en-1-yl)-2,9-dioxatricyclo[9.4.0.0³,⁸]pentadeca-1(11),3(8),4,6,12,14-hexaen-10-one = 3,4,5-trihydroxy-6-{[14-hydroxy-7-(hydroxymethyl)-12-methyl-6-(3-methylbut-2-en-1-yl)-10-oxo-2,9-dioxatricyclo[9.4.0.0³,⁸]pentadeca-1(11),3(8),4,6,12,14-hexaen-5-yl]oxy}oxane-2-carboxylic acid
5,14-dihydroxy-7-(hydroxymethyl)-12-methyl-6-(3-methylbut-2-en-1-yl)-2,9-dioxatricyclo[9.4.0.0³,⁸]pentadeca-1(11),3(8),4,6,12,14-hexaen-10-one = 3,4,5-trihydroxy-6-{[5-hydroxy-7-(hydroxymethyl)-12-methyl-6-(3-methylbut-2-en-1-yl)-10-oxo-2,9-dioxatricyclo[9.4.0.0³,⁸]pentadeca-1(11),3(8),4,6,12,14-hexaen-14-yl]oxy}oxane-2-carboxylic acid
5,14-dihydroxy-7-(hydroxymethyl)-12-methyl-6-(3-methylbut-2-en-1-yl)-2,9-dioxatricyclo[9.4.0.0³,⁸]pentadeca-1(11),3(8),4,6,12,14-hexaen-10-one = {[5,14-dihydroxy-12-methyl-6-(3-methylbut-2-en-1-yl)-10-oxo-2,9-dioxatricyclo[9.4.0.0³,⁸]pentadeca-1(11),3(8),4,6,12,14-hexaen-7-yl]methoxy}sulfonic acid
6-[(3,3-dimethyloxiran-2-yl)methyl]-5,14-dihydroxy-7,12-dimethyl-10-oxo-2,9-dioxatricyclo[9.4.0.0³,⁸]pentadeca-1(11),3(8),4,6,12,14-hexaene-15-carboxylic acid = 2-[({6-[(3,3-dimethyloxiran-2-yl)methyl]-5,14-dihydroxy-7,12-dimethyl-10-oxo-2,9-dioxatricyclo[9.4.0.0³,⁸]pentadeca-1(11),3(8),4,6,12,14-hexaen-15-yl}(hydroxy)methylidene)amino]acetic acid
6-[(3,3-dimethyloxiran-2-yl)methyl]-5,14-dihydroxy-7,12-dimethyl-10-oxo-2,9-dioxatricyclo[9.4.0.0³,⁸]pentadeca-1(11),3(8),4,6,12,14-hexaene-15-carboxylic acid = 5-[(6-carboxy-3,4,5-trihydroxyoxan-2-yl)oxy]-6-[(3,3-dimethyloxiran-2-yl)methyl]-14-hydroxy-7,12-dimethyl-10-oxo-2,9-dioxatricyclo[9.4.0.0³,⁸]pentadeca-1(11),3(8),4,6,12,14-hexaene-15-carboxylic acid
6-[(3,3-dimethyloxiran-2-yl)methyl]-5,14-dihydroxy-7,12-dimethyl-10-oxo-2,9-dioxatricyclo[9.4.0.0³,⁸]pentadeca-1(11),3(8),4,6,12,14-hexaene-15-carboxylic acid = 14-[(6-carboxy-3,4,5-trihydroxyoxan-2-yl)oxy]-6-[(3,3-dimethyloxiran-2-yl)methyl]-5-hydroxy-7,12-dimethyl-10-oxo-2,9-dioxatricyclo[9.4.0.0³,⁸]pentadeca-1(11),3(8),4,6,12,14-hexaene-15-carboxylic acid
6-[(3,3-dimethyloxiran-2-yl)methyl]-5,14-dihydroxy-7,12-dimethyl-10-oxo-2,9-dioxatricyclo[9.4.0.0³,⁸]pentadeca-1(11),3(8),4,6,12,14-hexaene-15-carboxylic acid = 6-{6-[(3,3-dimethyloxiran-2-yl)methyl]-5,14-dihydroxy-7,12-dimethyl-10-oxo-2,9-dioxatricyclo[9.4.0.0³,⁸]pentadeca-1(11),3(8),4,6,12,14-hexaene-15-carbonyloxy}-3,4,5-trihydroxyoxane-2-carboxylic acid
6-[(3,3-dimethyloxiran-2-yl)methyl]-5,14-dihydroxy-7,12-dimethyl-2,9-dioxatricyclo[9.4.0.0³,⁸]pentadeca-1(11),3(8),4,6,12,14-hexaen-10-one = 6-({6-[(3,3-dimethyloxiran-2-yl)methyl]-14-hydroxy-7,12-dimethyl-10-oxo-2,9-dioxatricyclo[9.4.0.0³,⁸]pentadeca-1(11),3(8),4,6,12,14-hexaen-5-yl}oxy)-3,4,5-trihydroxyoxane-2-carboxylic acid
6-[(3,3-dimethyloxiran-2-yl)methyl]-5,14-dihydroxy-7,12-dimethyl-2,9-dioxatricyclo[9.4.0.0³,⁸]pentadeca-1(11),3(8),4,6,12,14-hexaen-10-one = 6-({6-[(3,3-dimethyloxiran-2-yl)methyl]-5-hydroxy-7,12-dimethyl-10-oxo-2,9-dioxatricyclo[9.4.0.0³,⁸]pentadeca-1(11),3(8),4,6,12,14-hexaen-14-yl}oxy)-3,4,5-trihydroxyoxane-2-carboxylic acid
5,14-dihydroxy-6-[(2E)-4-hydroxy-3-methylbut-2-en-1-yl]-7,12-dimethyl-10-oxo-2,9-dioxatricyclo[9.4.0.0³,⁸]pentadeca-1(11),3(8),4,6,12,14-hexaene-15-carboxylic acid = 2-[({5,14-dihydroxy-6-[(2E)-4-hydroxy-3-methylbut-2-en-1-yl]-7,12-dimethyl-10-oxo-2,9-dioxatricyclo[9.4.0.0³,⁸]pentadeca-1(11),3(8),4,6,12,14-hexaen-15-yl}(hydroxy)methylidene)amino]acetic acid
5,14-dihydroxy-6-[(2E)-4-hydroxy-3-methylbut-2-en-1-yl]-7,12-dimethyl-10-oxo-2,9-dioxatricyclo[9.4.0.0³,⁸]pentadeca-1(11),3(8),4,6,12,14-hexaene-15-carboxylic acid = 5-[(6-carboxy-3,4,5-trihydroxyoxan-2-yl)oxy]-14-hydroxy-6-[(2E)-4-hydroxy-3-methylbut-2-en-1-yl]-7,12-dimethyl-10-oxo-2,9-dioxatricyclo[9.4.0.0³,⁸]pentadeca-1(11),3(8),4,6,12,14-hexaene-15-carboxylic acid
5,14-dihydroxy-6-[(2E)-4-hydroxy-3-methylbut-2-en-1-yl]-7,12-dimethyl-10-oxo-2,9-dioxatricyclo[9.4.0.0³,⁸]pentadeca-1(11),3(8),4,6,12,14-hexaene-15-carboxylic acid = 14-[(6-carboxy-3,4,5-trihydroxyoxan-2-yl)oxy]-5-hydroxy-6-[(2E)-4-hydroxy-3-methylbut-2-en-1-yl]-7,12-dimethyl-10-oxo-2,9-dioxatricyclo[9.4.0.0³,⁸]pentadeca-1(11),3(8),4,6,12,14-hexaene-15-carboxylic acid
5,14-dihydroxy-6-[(2E)-4-hydroxy-3-methylbut-2-en-1-yl]-7,12-dimethyl-10-oxo-2,9-dioxatricyclo[9.4.0.0³,⁸]pentadeca-1(11),3(8),4,6,12,14-hexaene-15-carboxylic acid = 6-{5,14-dihydroxy-6-[(2E)-4-hydroxy-3-methylbut-2-en-1-yl]-7,12-dimethyl-10-oxo-2,9-dioxatricyclo[9.4.0.0³,⁸]pentadeca-1(11),3(8),4,6,12,14-hexaene-15-carbonyloxy}-3,4,5-trihydroxyoxane-2-carboxylic acid
5,14-dihydroxy-6-[(2E)-4-hydroxy-3-methylbut-2-en-1-yl]-7,12-dimethyl-10-oxo-2,9-dioxatricyclo[9.4.0.0³,⁸]pentadeca-1(11),3(8),4,6,12,14-hexaene-15-carboxylic acid = 5,14-dihydroxy-7,12-dimethyl-6-[(2E)-3-methyl-4-(sulfooxy)but-2-en-1-yl]-10-oxo-2,9-dioxatricyclo[9.4.0.0³,⁸]pentadeca-1(11),3(8),4,6,12,14-hexaene-15-carboxylic acid
5,14-dihydroxy-6-[(2E)-4-hydroxy-3-methylbut-2-en-1-yl]-7,12-dimethyl-2,9-dioxatricyclo[9.4.0.0³,⁸]pentadeca-1(11),3(8),4,6,12,14-hexaen-10-one = 3,4,5-trihydroxy-6-({14-hydroxy-6-[(2E)-4-hydroxy-3-methylbut-2-en-1-yl]-7,12-dimethyl-10-oxo-2,9-dioxatricyclo[9.4.0.0³,⁸]pentadeca-1(11),3(8),4,6,12,14-hexaen-5-yl}oxy)oxane-2-carboxylic acid
5,14-dihydroxy-6-[(2E)-4-hydroxy-3-methylbut-2-en-1-yl]-7,12-dimethyl-2,9-dioxatricyclo[9.4.0.0³,⁸]pentadeca-1(11),3(8),4,6,12,14-hexaen-10-one = 3,4,5-trihydroxy-6-({5-hydroxy-6-[(2E)-4-hydroxy-3-methylbut-2-en-1-yl]-7,12-dimethyl-10-oxo-2,9-dioxatricyclo[9.4.0.0³,⁸]pentadeca-1(11),3(8),4,6,12,14-hexaen-14-yl}oxy)oxane-2-carboxylic acid
5,14-dihydroxy-6-[(2E)-4-hydroxy-3-methylbut-2-en-1-yl]-7,12-dimethyl-2,9-dioxatricyclo[9.4.0.0³,⁸]pentadeca-1(11),3(8),4,6,12,14-hexaen-10-one = {[(2E)-4-{5,14-dihydroxy-7,12-dimethyl-10-oxo-2,9-dioxatricyclo[9.4.0.0³,⁸]pentadeca-1(11),3(8),4,6,12,14-hexaen-6-yl}-2-methylbut-2-en-1-yl]oxy}sulfonic acid
5,14-dihydroxy-6-(4-hydroxy-3-methylbut-2-en-1-yl)-7,12-dimethyl-10-oxo-2,9-dioxatricyclo[9.4.0.0³,⁸]pentadeca-1(11),3(8),4,6,12,14-hexaene-15-carboxylic acid = 2-({[5,14-dihydroxy-6-(4-hydroxy-3-methylbut-2-en-1-yl)-7,12-dimethyl-10-oxo-2,9-dioxatricyclo[9.4.0.0³,⁸]pentadeca-1(11),3(8),4,6,12,14-hexaen-15-yl](hydroxy)methylidene}amino)acetic acid
5,14-dihydroxy-6-(4-hydroxy-3-methylbut-2-en-1-yl)-7,12-dimethyl-10-oxo-2,9-dioxatricyclo[9.4.0.0³,⁸]pentadeca-1(11),3(8),4,6,12,14-hexaene-15-carboxylic acid = 5-[(6-carboxy-3,4,5-trihydroxyoxan-2-yl)oxy]-14-hydroxy-6-(4-hydroxy-3-methylbut-2-en-1-yl)-7,12-dimethyl-10-oxo-2,9-dioxatricyclo[9.4.0.0³,⁸]pentadeca-1(11),3(8),4,6,12,14-hexaene-15-carboxylic acid
5,14-dihydroxy-6-(4-hydroxy-3-methylbut-2-en-1-yl)-7,12-dimethyl-10-oxo-2,9-dioxatricyclo[9.4.0.0³,⁸]pentadeca-1(11),3(8),4,6,12,14-hexaene-15-carboxylic acid = 14-[(6-carboxy-3,4,5-trihydroxyoxan-2-yl)oxy]-5-hydroxy-6-(4-hydroxy-3-methylbut-2-en-1-yl)-7,12-dimethyl-10-oxo-2,9-dioxatricyclo[9.4.0.0³,⁸]pentadeca-1(11),3(8),4,6,12,14-hexaene-15-carboxylic acid
5,14-dihydroxy-6-(4-hydroxy-3-methylbut-2-en-1-yl)-7,12-dimethyl-10-oxo-2,9-dioxatricyclo[9.4.0.0³,⁸]pentadeca-1(11),3(8),4,6,12,14-hexaene-15-carboxylic acid = 6-[5,14-dihydroxy-6-(4-hydroxy-3-methylbut-2-en-1-yl)-7,12-dimethyl-10-oxo-2,9-dioxatricyclo[9.4.0.0³,⁸]pentadeca-1(11),3(8),4,6,12,14-hexaene-15-carbonyloxy]-3,4,5-trihydroxyoxane-2-carboxylic acid